Organism: Rhodopirellula baltica (strain DSM 10527 / NCIMB 13988 / SH1)

Member: tRNA (guanine-N(7)-)-methyltransferase, gene trmB (RB7807), UniProt Q7UN36, EC 2.1.1.33
  guanosine(46) in tRNA + S-adenosyl-L-methionine = N(7)-methylguanosine(46) in tRNA + S-adenosyl-L-homocysteine [RHEA:42708]
  Function: Catalyzes the formation of N(7)-methylguanine at position 46 (m7G46) in tRNA.
  Evidence for the pathway: by sequence model

Pathway: N(7)-methylguanine-tRNA biosynthesis (trna modification) in Rhodopirellula baltica (strain DSM 10527 / NCIMB 13988 / SH1).
